MNXR192866: reaction in the MetaNetX namespace

Reaction: L-asparagine (MNXM1107821) + H(+) (MNXM1) + ATP (MNXM3) = (L-asparaginyl)adenylate (MNXM1132184) + diphosphate (MNXM11)
Mass and charge balanced.
Compounds:
- L-asparagine (MNXM1107821; chebi:58048), C4H8N2O3, charge 0, SMILES NC(=O)C[C@H]([NH3+])C(=O)[O-]
- H(+) (MNXM1; mnx:PROTON), H, charge 1, SMILES [H+]
- ATP (MNXM3; chebi:30616), C10H12N5O13P3, charge -4, SMILES NC1=NC=NC2=C1N=CN2[C@@H]1O[C@H](COP(=O)([O-])OP(=O)([O-])OP(=O)([O-])[O-])[C@@H](O)[C@H]1O
- (L-asparaginyl)adenylate (MNXM1132184; metacycM:CPD-22724), C14H20N7O9P, charge 0, SMILES NC(=O)C[C@H]([NH3+])C(=O)OP(=O)([O-])OC[C@H]1O[C@@H](N2C=NC3=C2N=CN=C3N)[C@H](O)[C@@H]1O
- diphosphate (MNXM11; chebi:33019), HO7P2, charge -3, SMILES [H]OP(=O)([O-])OP(=O)([O-])[O-]

The same reaction in each source database:
- MetaCyc RXN-21104: L-asparagine + ATP + H+ => (L-asparaginyl)adenylate + diphosphate
